Pathway figure: ATR signaling pathway is involved in the HPV life cycle
Paper: The Role of Ataxia Telangiectasia Mutant and Rad3-Related DNA Damage Response in Pathogenesis of Human Papillomavirus. Ying Luo, et al. Pathogens. 2020 Jun;9(6):506. PMC7350315, F4
Text mining of the figure suggests these Homo sapiens genes: TOPBP1, E2F1, ATR, RRM2, FANCD2, GATA4

Caption: The ATR signaling pathway is involved in the HPV life cycle. HPV phosphorylates STAT-5 in the absence of exogenous DNA damage agents to increase TopBP1 levels, which activate the ATR signaling pathway. HPV also phosphorylates TopBP1 to regulate E2F1 transcriptional activities, which is important for HPV replication. ATR activation is necessary for HPV genomes replication through various mechanisms. The ATR/CHK1 DDR can regulate cell cycle arrest through E2F1 in HPV-positive cells. ATR possibly modulates immune response by GATA4-driven inflammation. ATR is also suggested to be responsible for induction of autophagy, which correlates with the GATA4 signaling via autophagy cargo protein p62. The ATR/CHK1 pathway can act with RRM2 to promote HPV DNA synthesis. The solid arrow means positive regulation, whereas the blocking arrow signifies inhibition. The dotted line represents that the role of the pathway remains uncertain.
